Ortholog: rhizoxin biosynthesis acyltransferase
KEGG ortholog K15469
Symbol: rhiG
